B3galt4, UDP-Gal:betaGlcNAc beta 1,3-galactosyltransferase, polypeptide 4 (Mus musculus)
============================================================

Lipid-related gene in the LIPID MAPS Proteome Database (LMP002772). Gene ID 54218. UniProt Q9Z0F0.

Synonyms: Gal-T2; Galt2
Alternate names: beta-1,3-galactosyltransferase 4; b3Gal-T4; beta3GalT4; beta3Gal-T4; beta-1,3-GalTase 4; ganglioside galactosyltransferase; UDP-Gal:betaGlcNAc beta 13-galactosyltransferase polypeptide 4; UDP-galactose:beta-N-acetyl-galactosamine-beta-1,3-galactosyltransferase
Map Location: 17 B1 17
EC Number: 2.4.1.62
Catalytic Activity: UDP-alpha-D-galactose + an N-acetyl-beta-D- galactosaminyl-(1->4)-(alpha-N-acetylneuraminyl-(2->3))-beta-D- galactosyl-(1->4)-beta-D-glucosyl-(1<->1)-ceramide = UDP + a beta- D-galactosyl-(1->3)-N-acetyl-beta-D-galactosaminyl-(1->4)-(alpha- N-acetylneuraminyl-(2->3))-beta-D-galactosyl-(1->4)-beta-D- glucosyl-(1<->1)-ceramide.
Function: Involved in GM1/GD1B/GA1 ganglioside biosynthesis. {ECO:0000269 PubMed:10502288}.
Pathway: Protein modification; protein glycosylation.
Similarity: Belongs to the glycosyltransferase 31 family. {ECO:0000305}.
Subcellular Location: Golgi apparatus membrane; Single-pass type II membrane protein.
Tissue Specificity: Expressed in heart, brain, spleen, kidney, lung and testis. {ECO:0000269 PubMed:10502288}.
KEGG pathways: Glycosphingolipid biosynthesis - ganglio series; Metabolic pathways; Other types of O-glycan biosynthesis
GO function: ganglioside galactosyltransferase activity (IEA)
GO process: protein glycosylation (IEA)
GO component: Golgi apparatus (IEA); integral component of membrane (IEA)
Domains: Glycosyl transferase, family 31